Caption: Metabolic pathways for the production of l-Dap and α-KG from glucose or l-serine in S. aureus. Highlighted in light green is the contribution of SbnI in this pathway, which feeds into the previously characterized SB biosynthetic pathway (light blue). 3P, 3-phospho.
Paper: SbnI is a free serine kinase that generates O-phospho-l-serine for staphyloferrin B biosynthesis in Staphylococcus aureus. Meghan M. Verstraete, et al. J Biol Chem. 2018 Apr 20;293(16):6147-6160. PMC5912478, F1
Pathway figure: Metabolic pathways for the production of l-Dap and Alpha-KG from glucose or l-serine in S
